diadenosine hexaphosphate hydrolase (ATP-forming)
Rhea reaction RHEA:32043

Enzyme classification: EC 3.6.1.61, diadenosine hexaphosphate hydrolase (ATP-forming)
Equation: P(1),P(6)-bis(5'-adenosyl) hexaphosphate + H2O = 2 ATP + 2 H(+)
Left side:
- P(1),P(6)-bis(5'-adenosyl) hexaphosphate [P1,P6-bis(5'-adenosyl)hexaphosphate(6−)]: CHEBI:63740; formula C20H24N10O25P6, charge -6; SMILES Nc1ncnc2c1ncn2[C@@H]1O[C@H](COP(=O)([O-])OP(=O)([O-])OP(=O)([O-])OP(=O)([O-])OP(=O)([O-])OP(=O)([O-])OC[C@H]2O[C@@H](n3cnc4c(N)ncnc43)[C@H](O)[C@@H]2O)[C@@H](O)[C@H]1O
- H2O [water]: CHEBI:15377; formula H2O, charge 0; SMILES O
Right side:
- 2 x ATP [ATP(4−)]: CHEBI:30616; formula C10H12N5O13P3, charge -4; SMILES Nc1ncnc2c1ncn2[C@@H]1O[C@H](COP(=O)([O-])OP(=O)([O-])OP(=O)([O-])[O-])[C@@H](O)[C@H]1O
- 2 x H(+) [hydron]: CHEBI:15378; formula H, charge 1; SMILES [H+]
Reaction SMILES (left to right): NC1=NC=NC2=C1N=CN2[C@@H]1O[C@H](COP(=O)([O-])OP(=O)([O-])OP(=O)([O-])OP(=O)([O-])OP(=O)([O-])OP(=O)([O-])OC[C@H]2O[C@@H](N3/C=N\C4=C(N)N=CN=C43)[C@H](O)[C@@H]2O)[C@@H](O)[C@H]1O.[H]O[H]>>NC1=NC=NC2=C1N=CN2[C@@H]1O[C@H](COP(=O)([O-])OP(=O)([O-])OP(=O)([O-])[O-])[C@@H](O)[C@H]1O.NC1=NC=NC2=C1N=CN2[C@@H]1O[C@H](COP(=O)([O-])OP(=O)([O-])OP(=O)([O-])[O-])[C@@H](O)[C@H]1O.[H+].[H+]
Status: approved, chemically balanced.
Cross-references: KEGG R09879; MetaCyc RXN-12819

Enzymes curated in Swiss-Prot (10 proteins, 7 organisms):
- Homo sapiens (Human): NUDT3, Diphosphoinositol polyphosphate phosphohydrolase 1 (O95989; experimental; PMID:10419486, PMID:10585413, PMID:12370170); NUDT4, Diphosphoinositol polyphosphate phosphohydrolase 2 (Q9NZJ9; physiological direction left-to-right; experimental; PMID:10777568)
- Mycolicibacterium smegmatis (strain ATCC 700084 / mc(2)155) (Mycobacterium smegmatis): mutT1, 8-oxo-(d)GTP phosphatase (A0QUZ2; experimental; PMID:28705712)
- Thermus thermophilus: ndx1, Diadenosine hexaphosphate hydrolase (Q75UV1; experimental; PMID:15024014)
- Bos taurus (Bovine): NUDT3, Diphosphoinositol polyphosphate phosphohydrolase 1 (A2VE79; by similarity)
- Mus musculus (Mouse): Nudt4, Diphosphoinositol polyphosphate phosphohydrolase 2 (Q8R2U6; physiological direction left-to-right; by similarity); Nudt3, Diphosphoinositol polyphosphate phosphohydrolase 1 (Q9JI46; by similarity)
- Pongo abelii (Sumatran orangutan) (Pongo pygmaeus abelii): NUDT4, Diphosphoinositol polyphosphate phosphohydrolase 2 (Q5RAF0; physiological direction left-to-right; by similarity)
- Rattus norvegicus (Rat): Nudt3, Diphosphoinositol polyphosphate phosphohydrolase 1 (Q566C7; by similarity); Nudt4, Diphosphoinositol polyphosphate phosphohydrolase 2 (Q99MY2; physiological direction left-to-right; by similarity)

Literature: PMID:15024014
